# small nucleolar RNA SNORA57
KEGG ortholog K28340
Symbol: SNORA57, U99

## Functional classification
* KEGG Orthology (KO) > Brite Hierarchies > Protein families: genetic information processing > Ribosome biogenesis
* KEGG Orthology (KO) > Brite Hierarchies > RNA family > Non-coding RNAs
* Ribosome biogenesis > Related small nucleolar RNAs > Box H/ACA snoRNAs > SnoRNAs act as guides for pseudouridynation
* Non-coding RNAs > Small nucleolar RNA

## Genes in model organisms
* Homo sapiens (human): 124900201, 124900202, 124900293, SNORA57
* Mus musculus (house mouse): Gm26132, Gm25290, Snora57

## References
* Vitali P et al. Identification of 13 novel human modification guide RNAs. Nucleic Acids Res 31:6543-51 (2003) PMID:14602913
* Jady BE et al. Guide RNA acrobatics: positioning consecutive uridines for pseudouridylation by H/ACA pseudouridylation loops with dual guide capacity. Genes Dev 36:70-83 (2022) PMID:34916304
